EC 2.1.1.65: licodione 2'-O-methyltransferase

Reaction catalysed:
- licodione + S-adenosyl-L-methionine = 2'-O-methyllicodione + S-adenosyl-L-homocysteine + H(+)
Comments:
- As well as licodione [1-(2,4-dihydroxyphenyl)-3-(4-hydroxyphenyl)-1,3-propanedione], the 2''-hydroxy-derivative and isoliquiritigenin can act as acceptors, more slowly.
Class: Transferases (EC 2.-.-.-) > Transferring one-carbon groups (EC 2.1.-.-) > Methyltransferases (EC 2.1.1.-)
Rhea reactions: licodione + S-adenosyl-L-methionine = 2'-O-methyllicodione + S-adenosyl-L-homocysteine + H(+) (RHEA:18521)

Swiss-Prot proteins (1 in 1 organisms):
- Medicago sativa (Alfalfa): P93324
